MNXR114218: (9Z)-hexadec-9-enoyl-[acyl-carrier protein]:KDO2-lipid IVA O-palmitoleoyltransferase

Reaction: alpha-Kdo-(2->4)-alpha-Kdo-(2->6)-lipid IVA (E. coli) (MNXM1104740) + palmitoleoyl-[acyl-carrier protein] (MNXM997) = (9Z)-hexadecenoyl-(Kdo)2-lipid IVA (E. coli) (MNXM5385) + Acyl-carrier protein (MNXM740694)
Not balanced or not checked.
EC numbers: 2.3.1.242 (Kdo2-lipid IVA palmitoleoyltransferase)

The same reaction in each source database:
- KEGG R10906 ((9Z)-hexadec-9-enoyl-[acyl-carrier protein]:KDO2-lipid IVA O-palmitoleoyltransferase): Hexadecenoyl-[acyl-carrier protein] + KDO2-lipid IVA <=> (9Z)-Hexadec-9-enoyl-KDO2-lipid IV(A) + Acyl-carrier protein
